EC 1.4.3 (BRENDA)
BRENDA pathways: polyamine pathway; violacein biosynthesis
KEGG pathways: Arginine and proline metabolism; Biosynthesis of secondary metabolites; Isoquinoline alkaloid biosynthesis; Microbial metabolism in diverse environments; Tyrosine metabolism; Vitamin B6 metabolism
MetaCyc pathways: K-252 biosynthesis; aromatic biogenic amine degradation (bacteria); dopamine degradation; prodigiosin biosynthesis; putrescine degradation II; salidroside biosynthesis; seleno-amino acid detoxification and volatilization II; staurosporine biosynthesis; violacein biosynthesis